Urea cycle/amino group metabolism in Synechocystis sp. PCC 6803
Subsystem of iSynCJ816, a genome-scale metabolic model of Synechocystis sp. PCC 6803. It holds 1 reaction and 1 gene.
The model file names no subsystems; reactions are grouped by the subsystem or pathway that their identifiers have in BiGG, VMH, KEGG or MetaCyc, so a group may be only a fragment of its pathway.

- L-Arginine + H2O → Ornithine + Urea CH4N2O in the cytosol. Arginase (EC 3.5.3.1), encoded by SGL_RS07800.